acvr2aa (ZFIN:ZDB-GENE-980526-227)
Organism: Danio rerio
Type: Gene Ontology causal activity model

Annotated activities:
- acvr2aa acts causally upstream of or within hindbrain development [mutant phenotype: PMID 15977175]
- acvr2aa acts causally upstream of or within cartilage development [mutant phenotype: PMID 15977175]
- acvr2aa acts causally upstream of or within neural crest cell migration [mutant phenotype: PMID 15977175]
- acvr2aa acts causally upstream of or within skeletal system development [mutant phenotype: PMID 15977175]